Automatic matches of the figure's words to Homo sapiens gene names (unchecked): TYK2, JAK1, STAT1, STAT3, FOS, PGD
Automatic matches of the figure's words to Mus musculus gene names (unchecked): ras, Tyk2, Jak1, Stat1, Stat3, Fos, Pgd, Ifna

Caption: Interactions between cytokine and glucocorticoid receptor (GR) signaling pathways. Selected cytokines and their signal transduction pathways are depicted in a simplified fashion to illustrate representative interactions between cytokine and GR signaling events. Cortisol binds to GR, resulting in dissociation of heat shock protein (HSP) complexes and subsequent phosphorylation. GR then translocates to the nucleus, where it dimerizes and either interacts with other transcription factors or binds to glucocorticoid response elements (GREs) upstream of GR-regulated genes (e.g., inhibitor κ-B or IκB). TNF-α binds to its receptor and results in activation of IκB kinase β (IKKβ), which phosphorylates IκB, allowing NF-κB (shown here as p65 and p50 Rel subunits) to translocate to the nucleus. Through protein-protein interactions, activated NF-κB associates with GR, thus interfering with GR-DNA binding. IL-1 binds to its receptor, initiating (a) mitogen activated protein kinase (MAPK) kinase (MKK)4/7, which culminates in activation of c-Jun amino-terminal kinase (JNK), (b) MKK3/6, which culminates in activation of p38, and (c) Ras, which results in activation of the extracellular signal-related kinase (Erk)1/2. Of note, MKK4/7 activation of JNK can also occur through TNF-α receptor binding. As depicted by the dotted lines, both p38 and JNK can phosphorylate key GR residues, thereby disrupting nuclear translocation of GR. Interferon (IFN)-α binds to its receptor resulting in Janus kinase (Jak) phosphorylation, represented as Jak1 and tyrosine kinase (Tyk)2. Jak1 phosphorylates signal transducers and activators of transcription (STAT) proteins, including STAT1, STAT3, and STAT5. Tyk2 can also activate elements of the Ras signaling pathway, resulting in activation of Erk1/2. Activated STATs translocate to the nucleus, where they can interact with GR through protein-protein interactions, thereby interfering with GR-DNA binding. Phospholipids are hydrolyzed by phospholipase A2 (PLA2) to form arachidonic acid, which is metabolized by cyclooxygenase (COX) 2 to produce prostaglandin D2 (PGD2). Stimulation of serotonergic receptors 4, 6, or 7 (5-HT4, 6, 7) and beta adrenergic receptors (beta1) induces a conformational change in G stimulatory (Gs) protein, which then activates adenylyl cyclase (AC). AC, in turn, converts adenosine triphosphate (ATP) to cyclic adenosine monophosphate (cAMP). cAMP then induces a conformational change in protein kinase A (PKA), which translocates to the nucleus, where it is able to enhance GR-DNA binding. In addition, the catalytic subunit of PKA (PKAc) interacts with p65, thereby inhibiting NF-κB nuclear translocation. (Reprinted with permission from Pace, T. W. W., Hu, F., & Miller, A. H. Cytokine-effects on glucocorticoid receptor function: relevance to glucocorticoid resistance and the pathophysiology and treatment of major depression. Brain, Behavior, and Immunity 21, 9–19, Copyright 2007 Elsevier.) (In color in Annals online.)
Paper: Cytokines and Glucocorticoid Receptor Signaling. Thaddeus W. W. Pace, et al. Ann N Y Acad Sci. ;1179:86-105. PMC3399249, F2
Pathway figure: Interactions between cytokine and glucocorticoid receptor (GR) signaling pathways
